ERLEC1
Organism: Homo sapiens
Identifier: Q96DZ1
Protein name: Endoplasmic reticulum lectin 1

Regulation collected from pathway and interaction resources:
- FOXP3 (Forkhead box protein P3) regulates transcription of ERLEC1 [HTRIdb; PMID 20554955]

Intercellular roles and location: intracellular